IQUB: innate immunity interactions
Curated in InnateDB. Organism: Homo sapiens.

IQUB interacts with MDFI (physical association). pull down, T cell, embryonic kidney cell line, PMID 16189514; affinity chromatography technology, PMID 16189514
TRIM23 interacts with IQUB (physical association). two hybrid, PMID 25416956